Curated chemical-gene interactions, Comparative Toxicogenomics Database
Organism: Chlorocebus aethiops

The compound results in decreased expression of protein:
- NDUFS1 (PMID 11313346)

Compound: Deferoxamine (MeSH D003676)
